Participants:
- 4-hydroxy-17beta-estradiol [4-hydroxy-17β-estradiol]: CHEBI:62845; formula C18H24O3, charge 0; SMILES C[C@]12CC[C@@H]3c4ccc(O)c(O)c4CC[C@H]3[C@@H]1CC[C@@H]2O
- S-adenosyl-L-methionine [S-adenosyl-L-methionine zwitterion]: CHEBI:59789; formula C15H23N6O5S, charge 1; SMILES C[S+](CC[C@H]([NH3+])C(=O)[O-])C[C@H]1O[C@@H](n2cnc3c(N)ncnc32)[C@H](O)[C@@H]1O
- 4-methoxy-17beta-estradiol [4-methoxy-17β-estradiol]: CHEBI:136975; formula C19H26O3, charge 0; SMILES COc1c(O)ccc2c1CC[C@@H]1[C@@H]2CC[C@]2(C)[C@@H](O)CC[C@@H]12
- S-adenosyl-L-homocysteine [S-adenosyl-L-homocysteine zwitterion]: CHEBI:57856; formula C14H20N6O5S, charge 0; SMILES Nc1ncnc2c1ncn2[C@@H]1O[C@H](CSCC[C@H]([NH3+])C(=O)[O-])[C@@H](O)[C@H]1O
- H(+) [hydron]: CHEBI:15378; formula H, charge 1; SMILES [H+]
Reaction SMILES (left to right): [H][C@@]12CCC3=C(\C=C\C(O)=C/3O)[C@@]1([H])CC[C@]1(C)[C@@H](O)CC[C@@]21[H].C[S+](CC[C@H]([NH3+])C(=O)[O-])C[C@H]1O[C@@H](N2C=NC3=C2N=CN=C3N)[C@H](O)[C@@H]1O>>[H][C@@]12CCC3=C(\C=C\C(O)=C/3OC)[C@@]1([H])CC[C@]1(C)[C@@H](O)CC[C@@]21[H].NC1=NC=NC2=C1N=CN2[C@@H]1O[C@H](CSCC[C@H]([NH3+])C(=O)[O-])[C@@H](O)[C@H]1O.[H+]
Status: approved, chemically balanced.

Enzymes curated in Swiss-Prot (6 proteins, 6 organisms):
- Homo sapiens (Human): COMT, Catechol O-methyltransferase (P21964; physiological direction left-to-right; experimental; PMID:11559542)
- Bos taurus (Bovine): COMT, Catechol O-methyltransferase (A7MBI7; physiological direction left-to-right; by similarity)
- Equus caballus (Horse): COMT, Catechol O-methyltransferase (Q5H879; physiological direction left-to-right; by similarity)
- Mus musculus (Mouse): Comt, Catechol O-methyltransferase (O88587; physiological direction left-to-right; by similarity)
- Rattus norvegicus (Rat): Comt, Catechol O-methyltransferase (P22734; physiological direction left-to-right; by similarity)
- Sus scrofa (Pig): COMT, Catechol O-methyltransferase (Q99028; physiological direction left-to-right; by similarity)

Literature: PMID:11559542

These participants make up RHEA:53096: 4-hydroxy-17beta-estradiol + S-adenosyl-L-methionine = 4-methoxy-17beta-estradiol + S-adenosyl-L-homocysteine + H(+)
